Target: hsa-miR-126*
Organism: Homo sapiens
Identifier: MIMAT0000444

Regulation collected from pathway and interaction resources:
1. KLF2 (Krueppel-like factor 2) induces transcription of hsa-miR-126* [TransmiR; PMID 20364122, 25031325]
2. ATOH8 (Transcription factor ATOH8) induces transcription of hsa-miR-126* [TransmiR; PMID 27780851]
3. ETS1 (Protein C-ets-1) induces transcription of hsa-miR-126* [TransmiR; PMID 27870587]
4. GATA2 (Endothelial transcription factor GATA-2) induces transcription of hsa-miR-126* [ENCODE, TransmiR; PMID 27780851]
5. HIF1A (Hypoxia-inducible factor 1-alpha) induces transcription of hsa-miR-126* [TransmiR; PMID 25200057]
6. NFE2L2 (Nuclear factor erythroid 2-related factor 2) induces transcription of hsa-miR-126* [TransmiR; PMID 26826707]
7. TFAP2A (Transcription factor AP-2-alpha) induces transcription of hsa-miR-126* [TransmiR; PMID 26434590]